Pathway figure: Metabolism of glutamine between different kinds of T cells and cancer cells
Paper: Glutamine and cancer: metabolism, immune microenvironment, and therapeutic targets. Ding Nan, et al. Cell Commun Signal. 2025;23(NA). PMC11760113, F2

Caption: Metabolism of glutamine between different kinds of T cells and cancer cells. Th1 combat tumors by secreting IFN-γ to activate macrophages and NK cells. Th2 and Treg promote cancer-induced immune suppression. A mixture of cytokines that bind to glutamine-restricted cells can lead to a shift from Th1 to Th2 expression. Th17 cells can either support or inhibit cancer progression depending on the context. Glutamine metabolism is also a critical regulator of γδ T cell differentiation and IL-17 production. Loss of SLC7A5 results in reduced mTORC1-dependent Th1 and Th17 effector T cells, while Treg numbers are largely unaffected. Proliferation of antigen-stimulated CD8 + T cells already present in the body is completely inhibited. This mechanism is due to the inability of the mTORC1 signaling pathway to activate in the absence of SLC7A5. Furthermore, the absence of the tumor suppressor Menin can enhance mTORC1 signaling and glutamine breakdown. Th1, CD4 + T helper 1 cells; Th2, CD4 + T helper 2 cells; Treg, regulatory T cells; Th17, CD4 + T helper 17; IL-17, interleukin-17
